Organism: Caulobacter vibrioides (strain ATCC 19089 / CIP 103742 / CB 15) (Caulobacter crescentus)

Sub-pathway: 3-deoxy-D-manno-octulosonate from D-ribulose 5-phosphate
Step 2 of 3: 2-dehydro-3-deoxyphosphooctonate aldolase, gene kdsA (CC_1429), UniProt Q9A8C5, EC 2.5.1.55
  D-arabinose 5-phosphate + phosphoenolpyruvate + H2O = 3-deoxy-alpha-D-manno-2-octulosonate-8-phosphate + phosphate [RHEA:14053]
  Location: Cytoplasm
  Evidence for the pathway: by sequence model

Pathway: 3-deoxy-D-manno-octulosonate biosynthesis (carbohydrate biosynthesis) in Caulobacter vibrioides (strain ATCC 19089 / CIP 103742 / CB 15) (Caulobacter crescentus).
